mannose-6-phosphate 6-reductase
Rhea reaction RHEA:14925

Enzyme classification: EC 1.1.1.224, mannose-6-phosphate 6-reductase
Equation: D-mannitol 1-phosphate + NADP(+) = D-mannose 6-phosphate + NADPH + H(+)
Left side:
- D-mannitol 1-phosphate [D-mannitol 1-phosphate(2−)]: CHEBI:61381; formula C6H13O9P, charge -2; SMILES O=P([O-])([O-])OC[C@@H](O)[C@@H](O)[C@H](O)[C@H](O)CO
- NADP(+) [NADP(3−)]: CHEBI:58349; formula C21H25N7O17P3, charge -3; SMILES NC(=O)c1ccc[n+]([C@@H]2O[C@H](COP(=O)([O-])OP(=O)([O-])OC[C@H]3O[C@@H](n4cnc5c(N)ncnc54)[C@H](OP(=O)([O-])[O-])[C@@H]3O)[C@@H](O)[C@H]2O)c1
Right side:
- D-mannose 6-phosphate [D-mannopyranose 6-phosphate(2−)]: CHEBI:58735; formula C6H11O9P, charge -2; SMILES O=P([O-])([O-])OC[C@H]1OC(O)[C@@H](O)[C@@H](O)[C@@H]1O
- NADPH [NADPH(4−)]: CHEBI:57783; formula C21H26N7O17P3, charge -4; SMILES NC(=O)C1=CN([C@@H]2O[C@H](COP(=O)([O-])OP(=O)([O-])OC[C@H]3O[C@@H](n4cnc5c(N)ncnc54)[C@H](OP(=O)([O-])[O-])[C@@H]3O)[C@@H](O)[C@H]2O)C=CC1
- H(+) [hydron]: CHEBI:15378; formula H, charge 1; SMILES [H+]
Reaction SMILES (left to right): O=P([O-])([O-])OC[C@@H](O)[C@@H](O)[C@H](O)[C@H](O)CO.NC(=O)C1=CC=C[N+]([C@@H]2O[C@H](COP(=O)([O-])OP(=O)([O-])OC[C@H]3O[C@@H](N4C=NC5=C4N=CN=C5N)[C@H](OP(=O)([O-])[O-])[C@@H]3O)[C@@H](O)[C@H]2O)=C1>>O=P([O-])([O-])OC[C@H]1OC(O)[C@@H](O)[C@@H](O)[C@@H]1O.NC(=O)C1=CN([C@@H]2O[C@H](COP(=O)([O-])OP(=O)([O-])OC[C@H]3O[C@@H](N4C=NC5=C4N=CN=C5N)[C@H](OP(=O)([O-])[O-])[C@@H]3O)[C@@H](O)[C@H]2O)C=CC1.[H+]
Status: approved, chemically balanced.
Gene Ontology function: GO:0050088 mannose-6-phosphate 6-reductase activity
Cross-references: MetaCyc MANNOSE-6-PHOSPHATE-6-REDUCTASE-RXN; KEGG R01817

Literature: PMID:16663332
